# gltC regulon

Organism: Bacillus subtilis 168
Source: SubtiWiki

transcriptional regulator (LysR family)

Activated targets (2):
Operon gltA-gltB
  - gltA (BSU_18450), glutamate synthase (large subunit)
  - gltB (BSU_18440), glutamate synthase (small subunit)

Repressed targets (1):
- gltC (BSU_18460), transcriptional regulator (LysR family): auto-repression

Regulator gene: transcriptional regulator (LysR family) (GltC-glutamate)
Locus: BSU_18460
